Organism: Homo sapiens

Complexes listed under this subunit:
1. DEFA1 x2 [PDB, hu.MAP2; PDB:4du0, PDB:3lo4, PDB:3gny, PDB:3hjd, PDB:3h6c, PDB:3lo6, PDB:4lb7, PDB:3hj2]

Subunit: DEFA1B